Visual representation of the network generated by Ingenuity Pathway Analysis (IPA)
Proteomic characterization of peroxisome proliferator‐activated receptor‐γ (PPARγ) overexpressing or silenced colorectal cancer cells unveils a novel protein network associated with an aggressive phenotype. Maria Rita Milone, et al. Mol Oncol. 2016 Oct;10(8):1344-1362. PMC5423198, F5

Visual representation of the network generated by Ingenuity Pathway Analysis (IPA). The network included the 5 identified/validated proteins and PPARg with direct and indirect interactions (EZR, LMNA, ENOA, PHB, and RUVBL2 orange stained) with PPARg (red stained) and localized to a specific cell compartment. Network proteins are visualized by proper symbols, which specify the functional nature of the protein. Each node represents a protein, the solid and dotted lines represent the direct and indirect associations among proteins, respectively. Proteins with no background color were undetected in the study but were inserted by IPA to produce a highly connected network.

Candidate Homo sapiens genes, from OCR of the figure and alias matching: KL, MFAP1, CRLF2, GRM1, CD6, EZR, NTRK2, EDNRB, GNRHR, PRODH, SULF1, PDK1, DDX11, ENO1, SHMT1, PPARG, HIF1A, RB1, MYC, HSF4, HTATIP2, TYMS, CTDSPL, LMNA, ESRRG, HUWE1, BRF1, RUVBL2, GLYR1
